Reaction: Diphosphate + GDP-L-galactose <-> GTP + L-Galactose 1-phosphate (SABIO-RK)
MetaNetX Reaction: MNXR132158

Actinidia chinensis: Nucleotidyltransferases (EC 2.7.7). Source: The missing step of the L-galactose pathway of ascorbate biosynthesis in plants, an L-galactose guanyltransferase, increases leaf ascorbate content (PMID 17485667).
  - GDP-L-galactose + Diphosphate => GTP + L-Galactose 1-phosphate; tissue young fruit; recombinant; pH 8; Km(Diphosphate) 0.00016 ± 5e-05 M, Vmax 3.2e-05 ± 2e-06 mol s^-1 g^-1, concentration(Diphosphate) 0 to 0.0045 M